Curated chemical-gene interactions, Comparative Toxicogenomics Database
Organism: organism not stated

The compound results in decreased activity of protein:
- AGTR1 (PMID 15302986)

Interactions in context:
- the compound binds to and results in decreased activity of AGTR1 protein (PMID 18434761)
- the compound inhibits the reaction [EDN1 protein results in increased abundance of Superoxides] (PMID 15302986)
- the compound inhibits the reaction [EDN1 protein results in increased abundance of Thiobarbituric Acid Reactive Substances] (PMID 15302986)

Effects on cell and tissue processes:
- the compound inhibits the reaction [EDN1 protein results in increased regulation of blood pressure], in Blood Vessels (PMID 15302986)
- the compound inhibits the reaction [EDN1 protein results in increased response to oxidative stress], in Blood Vessels (PMID 15302986)

Compound: olmesartan (MeSH C437965)
